Wnt canonical pathway
Research progress in the radioprotective effect of the canonical Wnt pathway. Jin-Feng Wang, et al. Cancer Biol Med. 2013 Jun;10(2):61-71. PMC3719192, Figure 3

Wnt canonical pathway. (A) In the absence of a Wnt ligand, the cytoplasmic β-catenin is degraded by the “destruction complex”, which contains adeomatous polyposis coli (APC) and axin, glycogen synthase 3β (GSK-3β) and casein kinase 1α (CK1α) phosphorylated β-catenin. Accordingly, phosphorylated β-catenin is recognized by β-TrCP and constantly degraded by the ubiquitin-proteasome pathway; (B) The binding of WNTs, such as WNT3A and WNT1, to frizzled (FZD) and LRP5 or LRP6 co-receptors transduces a signal across the plasma membrane that results in the activation of the Dishevelled (DVL) protein. Activation of Dvl induces the dissociation of GSK-3β from Axin and leads to the inhibition of GSK-3β. This results in the accumulation of β-catenin in the cytoplasm and ultimately the nucleus where it displaces cyclic AMP response element-binding protein (CBP) β-catenin and facilitates transcriptional actiation of lymphocyte enhancer binding actor (LEF)/T cell factor (TCF) resulting in altered gene transcription. Ultimately, Wnt canonical pathway modulates changes in cell behaviours such as proliferation, survival and differentiation. DKK: dickkopf homologue; NRX: nucleoredoxin; R-spon1: R-spondin1.
